Pathway: AMP biosynthesis via de novo pathway
Organism: Streptococcus agalactiae serotype III (strain NEM316)

Class: Purine metabolism

Sub-pathway: AMP from IMP
Step 1 of 2: Adenylosuccinate synthetase, gene purA (gbs1859), UniProt P65885, EC 6.3.4.4
  IMP + L-aspartate + GTP = N(6)-(1,2-dicarboxyethyl)-AMP + GDP + phosphate + 2 H(+) [RHEA:15753]
  Cofactors: Mg(2+)
  Location: Cytoplasm
  Evidence for the pathway: by sequence model
